Pathway figure: Parathyroid hormone (PTH) regulation of metabolic homeostasis: An old dog teaches us new tricks
Paper: Parathyroid hormone (PTH) regulation of metabolic homeostasis: An old dog teaches us new tricks. Elizabeth Rendina-Ruedy, et al. Mol Metab. 2022 Jun;60:101480. PMC8980887, F1
Candidate Homo sapiens genes, from OCR of the figure and alias matching: ATP8A2, PRKAR1A, PRKAR1B, PRKAR2A, PRKAR2B, PRKACA, PRKACB, PRKACG, PTH, PTRH2, PTH1R, HSPG2, PLCE1, PLCZ1, PLCB1, PLCB2, PLCB3, PLCB4, PLCD1, PLCD3, PLCD4, PLCG1, PLCG2, PRKD1, PRRT2, PRKCA, PRKCB, PRKCD, PRKCE, PRKCG, PRKCH, PRKCI, PRKCQ, PRKCZ, PRKD3

Caption: Parathyroid hormone (PTH)'s Primary Signaling Pathways in Osteoblastic Cells. PTH is a polypeptide containing 84 amino acids (AA). The peptide fragment essential for signaling (1–34 AA) are demonstrated in blue circles. PTH binds to PTH receptor (PTH1R), a G-protein coupled receptor, and activates adenylyl cyclase and phospholipase C (PLC). Adenyl cyclase activation then converts adenosine triphosphate (ATP) to cyclic adenosine monophosphate (cAMP), which now acts as a secondary messenger to activate protein kinase A (PKA). PKA can directly interact with proteins on the lipid droplet membrane to trigger the breakdown of triglycerides to free fatty acids, or lipolysis. In addition to the cAMP/PKA pathway, PTH-PTH1R signaling triggers PLC hydrolysis of phosphatidylinositol 4,5-bisphosphate (PIP2) to inositol triphosphate (IP3). IP3 is now capable of signaling within the endoplasmic reticulum to release calcium stores, thereby altering the intracellular calcium flux that is critical for regulating mitochondrial function. Upon IP3 formation, diacylglycerol (DAG) is also formed and can act as secondary messengers, regulating protein kinase C (PKC) and protein kinase D (PKD), both of which are important for glucose and lipid metabolism. Although both pathways have been demonstrated in osteoblastic cells, it is likely that these pathways are also stimulated within other cell types which express PTH1R.
